Defensin alpha-5
KEGG compound C16058

Properties:
- Sequence: Ala Thr Cys Tyr Cys Arg Thr Gly Arg Cys Ala Thr Arg Glu Ser Leu Ser Gly Val Cys Glu Ile Ser Gly Arg Leu Tyr Arg Leu Cys Cys Arg (Disulfide bridge: 3-31; 5-20; 10-30)
- Type: Peptide
- Organism: Homo sapiens

Classification:
- Bioactive peptides > Others > Microbicidal and cytotoxic peptide

Cross-references:
- PubChem: 47205368
- ChEBI: 80280
- NIKKAJI: J2.797.079F
